Caption: Pheromone response pathway in yeast: the Petri net model. Tables listing the meaning of the places and transitions are given as additional material [see Additional file ]. The t-invariants are graphically represented using the color code of the respective t-clusters (see Figures 4 and 5). Transitions, which are only included in some of the t-invariants of a given t-cluster, are marked by colored numbers. These numbers correspond to the ID of those t-invariants in which the transition is included. The transitions characterizing a given t-cluster (i.e. those transitions that participate exactly in all t-invariants of the t-cluster) are framed in the color of the respective t-cluster, and the biological meaning of each of these transition sets is denoted.
Paper: Modularization of biochemical networks based on classification of Petri net t-invariants. Eva Grafahrend-Belau, et al. BMC Bioinformatics. 2008;9:90-90. PMC2277402, F3
Pathway figure: Pheromone response pathway in yeast: the Petri net model
